cxcl8a (ZFIN:ZDB-GENE-081104-317)
Organism: Danio rerio
Type: Gene Ontology causal activity model

Annotated activities:
- cxcl8a has chemokine activity [direct assay: PMID 27815178]
- cxcl8a acts causally upstream of or within regulation of granuloma formation [mutant phenotype: PMID 27806130]
- cxcl8a acts causally upstream of or within cellular response to vitamin D [mutant phenotype: PMID 27705794]
- cxcl8a acts causally upstream of or within neutrophil chemotaxis [mutant phenotype: PMID 23219724]
- cxcl8a acts causally upstream of or within hematopoietic stem cell differentiation [mutant phenotype: PMID 25870200]
- cxcl8a acts causally upstream of or within angiogenesis [direct assay: PMID 28949016]
- cxcl8a acts causally upstream of or within vasculogenesis [mutant phenotype: PMID 21493894]
- cxcl8a acts causally upstream of or within granulocyte chemotaxis [direct assay: PMID 27815178]
- cxcl8a acts causally upstream of or within endothelial to hematopoietic transition [mutant phenotype: PMID 25870200]
- cxcl8a acts causally upstream of or within leukocyte migration involved in inflammatory response [mutant phenotype: PMID 23509368]
- cxcl8a acts causally upstream of or within hematopoietic progenitor cell differentiation [mutant phenotype: PMID 25870200]
- cxcl8a acts causally upstream of or within response to bacterium [genetic interaction: PMID 27806130]
- cxcl8a acts causally upstream of or within neutrophil migration [mutant phenotype: PMID 28642884]
- cxcl8a acts causally upstream of or within response to wounding [mutant phenotype: PMID 23509368]